Crosstalk Between Abnormal TSHR Signaling Activation and PTEN/PI3K in the Dedifferentiation of Thyroid Cancer Cells
Crosstalk Between Abnormal TSHR Signaling Activation and PTEN/PI3K in the Dedifferentiation of Thyroid Cancer Cells. Fang Feng, et al. Front Oncol. 2021;11:718578. PMC8506026, F7

Proposed signaling model of crosstalk between TSHR and PI3K signaling pathway. In thyroid cancer cells, TSHR couples to Gα12/13, interacts with LARG and then activates RhoA to increase migration. PI3K signaling activation increased LARG levels in cancer cells and altered its localization to facilitate the interaction of LARG with Gα12/13 and enhance TSHR-Gα12/13signaling. Gα12/13signaling also might participate with PI3K to inhibit the pathways downstream Gαssignaling.

Text mining of the figure suggests these Homo sapiens genes: PTEN, TSHR, MTOR, RHOA
